Ortholog: naringenin 3-dioxygenase
KEGG ortholog K00475
Symbol: F3H
EC: 1.14.11.9

[Reactions catalysed]
Naringenin + 2-Oxoglutarate + Oxygen <=> Dihydrokaempferol + Succinate + CO2 (R02444)
Eriodictyol + 2-Oxoglutarate + Oxygen <=> Taxifolin + Succinate + CO2 (R03640)
Pentahydroxyflavanone + 2-Oxoglutarate + Oxygen <=> Dihydromyricetin + Succinate + CO2 (R05039)
Pinocembrin + 2-Oxoglutarate + Oxygen <=> Pinobanksin + Succinate + CO2 (R07993)
Liquiritigenin + 2-Oxoglutarate + Oxygen <=> Garbanzol + Succinate + CO2 (R07996)
Butin + 2-Oxoglutarate + Oxygen <=> Fustin + Succinate + CO2 (R07997)

[Pathways]
Flavonoid biosynthesis (map00941)
Metabolic pathways (map01100)
Biosynthesis of secondary metabolites (map01110)

[Modules]
Flavonoid biosynthesis, naringenin => pelargonidin (M00138)

[Functional classification]
Enzymes > 1. Oxidoreductases > 1.14  Acting on paired donors, with incorporation or reduction of molecular oxygen > 1.14.11  With 2-oxoglutarate as one donor, and incorporation of one atom of oxygen into each donor > 1.14.11.9  flavanone 3-dioxygenase

[Genes in model organisms]
Arabidopsis thaliana (thale cress): F3H
Oryza sativa japonica (Japanese rice): 9270463

[Cross-references]
GO: 0045486

[References]
Charrier B et al. Molecular characterization and expression of alfalfa (Medicago sativa L.) flavanone-3-hydroxylase and dihydroflavonol-4-reductase encoding genes. Plant Mol Biol 29:773-86 (1995) PMID:8541503
